The regulation of SCD1 gene transcription in hepatic cells
Role of the PI3-kinase/mTor pathway in the regulation of the stearoyl CoA desaturase (SCD1) gene expression by insulin in liver. Daniel Mauvoisin, et al. J Cell Commun Signal. 2007 Sep;1(2):113-125. PMC2275876, F8

Schematic representation of the regulation of SCD1 gene transcription in hepatic cells. Schematic representation of the regulation of SCD1 gene transcription in hepatic cells. The top part of the figure represents the signaling pathway implicated in the insulin regulation of SCD1 gene transcription. The large grey arrow represents the promoter where the different 5′-deletion constructs are indicated. The lower part represents the transcription factors implicated in the regulation of SCD1 gene transcription in liver in response to activation of the indicated signaling pathway
